EC 1.1.98.4: F420H2:quinone oxidoreductase

Reaction catalysed:
- oxidized coenzyme F420-(gamma-L-Glu)(n) + a quinol + H(+) = reduced coenzyme F420-(gamma-L-Glu)(n) + a quinone
Class: Oxidoreductases (EC 1.-.-.-) > Acting on the CH-OH group of donors (EC 1.1.-.-) > With other, known, acceptors (EC 1.1.98.-)
Rhea reactions: oxidized coenzyme F420-(gamma-L-Glu)(n) + a quinol + H(+) = reduced coenzyme F420-(gamma-L-Glu)(n) + a quinone (RHEA:39663)
